Cytarabine ocfosphate
KEGG compound C21596
Also called: Fosteabine

[Properties]
Formula: C27H50N3O8P
Exact mass: 575.3336
Mol weight: 575.67

[Cross-references]
CAS: 73532-83-9
PubChem: 340125655
